Candidate Homo sapiens genes, from OCR of the figure and alias matching: CTD, MPO, EGFR, TNF, CBX5, TLR2, TLR4, MTOR, HGF, CD40, CD80, CD86, CD4

Caption: Functions of P. gingivalis OMVs in promoting periodontitis.P. gingivalis OMVs and their inner contents, including PPAD, gingipains, sRNA, LPS, SL, and some unknown virulence components, can promote the progression of periodontitis. Their functions include facilitating OMV biogenesis, facilitating immune escape and the intracellular survival of P. gingivalis, damaging the periodontal structure and promoting inflammation in various host cells through different pathways
Paper: Outer Membrane Vesicles Derived from Oral Bacteria Act as a Dagger in Host Immunity: Insight Tips from Local Diseases to Systemic Effects. Xinyue Zhang, et al. Int J Biol Sci. 2025;21(14). PMC12594592, F3
Pathway figure: Functions of P
